Hyperglycemic Conditions Promote Rac1-Mediated Serine536 Phosphorylation of p65 Subunit of NFKB (RelA) in Pancreatic Beta Cells
Hyperglycemic Conditions Promote Rac1-Mediated Serine536 Phosphorylation of p65 Subunit of NFκB (RelA) in Pancreatic Beta Cells. Anjaneyulu Kowluru, et al. Cell Physiol Biochem. ;56(4):367-381. PMC9644397, F7

Proposed model for HG-induced, CARD9-mediated metabolic dysregulation of the islet beta cell. Based on the data accrued from our recent [] and current investigation, we propose that HG (metabolic stress) conditions promote activation of a signaling pathway involving CARD9. Exposure of pancreatic beta cells to HG promotes dissociation of RhoGDIβ-Rac1 complex, via increased association between RhoGDIβ and CARD9. This, in turn, leads to the activation of Rac1, and associated downstream signaling steps including activation of oxidative (Nox2-mediated) and ER stress, and activation of stress kinases (p38MAPK). Data accrued from the current investigation demonstrate that Rac1 activation step is necessary for S536 phosphorylation of p65 (RelA), and potential translocation of p65-STAT3 complex to the nuclear fraction under these conditions. Additional studies are needed to further assess roles of this signaling pathway and identification of other regulatory proteins/factors that require signaling steps (e.g., protein prenylation) that are necessary for HG-induced p65 phosphorylation, as demonstrated in the current study.

Text mining of the figure suggests these Homo sapiens genes: CARD9, CRK, MAPK14, MAPK1, AIMP2, GRAP2, AHSA1, POLDIP2, MAPK11, MAPK12, MAPK13, RELA, SYT1, GORASP1, WNK1, MAPK3, MAPK8, MAPK9, MAPK10
